Palmatine biosynthesis: steps and enzymes across species

Class: Alkaloid biosynthesis. Curated in 1 organisms.

Sub-pathway: palmatine from columbamine
Step 1 of 1:
- Columbamine O-methyltransferase (EC 2.1.1.118, 2.1.1.89), 1 protein: columbamine + S-adenosyl-L-methionine = palmatine + S-adenosyl-L-homocysteine + H(+); (S)-tetrahydrocolumbamine + S-adenosyl-L-methionine = (S)-tetrahydropalmatine + S-adenosyl-L-homocysteine + H(+)
